Target: KCNG2
Organism: Homo sapiens
Identifier: Q9UJ96
Protein name: Voltage-gated potassium channel regulatory subunit KCNG2

Regulation collected from pathway and interaction resources:
1. NR1I2 (Nuclear receptor subfamily 1 group I member 2) induces transcription of KCNG2 [HTRI, HTRIdb, DoRothEA confidence D; PMID 19129222]

Intercellular roles and location: ion channel, peripheral, plasma membrane, receptor, transmembrane, transporter